SynGO synapse annotation of Rps11
GO-CAM causal activity model. Organism: Mus musculus.
Rationale: 14/5/2018 Pim rule: NAS_CPLX_1 rationale: Polyribosomes are present in dendritic spines (PMID:12165474, electron microscopy). RS11 is a generally accepted constituent of the ribosome. No functions of RS11 are known independent from the ribosomal complex. Inference to term 'ribosome (GO:0005840)' part_of 'postsynapse (GO:0098794)' is trivial. C_ref CC: PMID:12165474 (dendritic spine head) P_inf CC: SynGO ID #3205 P_inf CC additional: - Bayes et al.(2012), PMID:23071613, TableS1, prep:psd - Distler et al.(2014), PMID:25211037, Table S1, prep:synapse Complex membership: RS11 protein is a fixed member of the 40S ribosomal subunit complex. - Shown in crystal structure (PMID:28138070, see Fig.1, name: us17) - GO annotations to 'structural constituent of ribosome' (ISO and IEA). Experimental description: "In-depth protein profiling of the postsynaptic density from mouse hippocampus using data-independent acquisition proteomics."

Annotated activities:
1. activity of Rps11 [author statement without traceable support: PMID 25211037]
   occurs in: ribosome (part of postsynapse) [PMID 25211037]

Gene products: Rps11